Pathway figure: Conflicting roles of RASAL2 in different cancers
Paper: RASAL2 Plays Inconsistent Roles in Different Cancers. Bolun Zhou, et al. Front Oncol. 2019;9:1235. PMC6863963, Figure 1
Text mining of the figure suggests these Homo sapiens genes: MTOR, SOX2, TSC2, ETS1, CD44, VEGFA, GSK3B, RASAL2, CTNNB1, IPO5

Caption: Conflicting roles of RASAL2 in different cancers. (A) RASAL2 inhibits angiogenesis, invasion and metastasis of several types of cancer cells. In luminal B breast cancer, the loss of RASAL2 activates wild-type RAS and then increases MEK (mitogen-activated protein kinase kinase)/ERK (extracellular regulated protein kinases) and PI3K (phosphoinositide 3-kinase)/AKT (a serine/threonine-specific protein kinase) signaling to promote invasion, and it induces NF-kB activation to promote epithelial–mesenchymal transition (EMT). In lung adenocarcinoma, the loss of RASAL2 promotes migration capability via EMT through ERK regulation. In ovarian cancer, the loss of RASAL2 activates the RAS-ERK pathway, leading to EMT. In renal cell carcinoma (RCC), RASAL2 reduces Serine9 (Ser9) phosphorylation to activate glycogen synthase kinase-3 β (GSK3β) and then decreases the expression of c-FOS and vascular endothelial growth factor A (VEGFA) to suppress RCC cells. In bladder cancer, RASAL2 depletion enhances the phosphorylation of AKT and then upregulates the expression of ETS proto-oncogene 1 (ETS1) and VEGFA, leading to angiogenesis. RASAL2 also downregulates sex-determining region Y-box 2 (SOX2) and CD44 expression by inhibiting the ERK/mitogen-activated protein kinases (MAPK) pathway to induce cancer stemness. (B) RASAL2 promotes invasion and metastasis of several types of cancer cells. In triple-negative breast cancer (TNBC), miR-136 and miR-203 downregulate RASAL2 to suppress cell migration, EMT and invasion. The activation of a RASAL2/ARHGAP24 (Rho GTPase activating protein 24)/RAC1 (RAS-related C3 botulinum toxin substrate 1) module contributes to TNBC tumorigenesis. RASAL2 is hypomethylated and promotes invasiveness in HCC. Downregulation of RASAL2 alters the phosphorylation of the effectors of the MAPK, WNT/β-catenin, and PI3K/AKT/mTOR signaling pathways and then impairs these pathways. RASAL2 is also the target of miR-203 in HCC cells. In colorectal cancer (CRC), importin-5 (IPO5) binds to the nuclear localization signal or sequence (NLS) sequence of RASAL2, which induces RAS signal activation. RASAL2 is also involved in the Hippo signaling pathway, which promotes tumorigenesis and metastasis by inhibiting the expression of large tumor suppressor kinase 2 (LATS2) and then increasing the expression of yes-associated protein 1 (YAP1) in CRC.
